ribitol-5-phosphate 2-dehydrogenase (NADP+) / D-ribitol-5-phosphate cytidylyltransferase
KEGG ortholog K21681
Symbol: bcs1
EC: 1.1.1.405, 2.7.7.40

Reactions catalysed
* D-Ribitol 5-phosphate + NADP+ <=> D-Ribulose 5-phosphate + NADPH + H+ (R01525)
* CTP + D-Ribitol 5-phosphate <=> Diphosphate + CDP-ribitol (R02921)

Pathways
* Pentose and glucuronate interconversions (map00040)
* Metabolic pathways (map01100)

Functional classification
* Enzymes > 1. Oxidoreductases > 1.1  Acting on the CH-OH group of donors > 1.1.1  With NAD+ or NADP+ as acceptor > 1.1.1.405  ribitol-5-phosphate 2-dehydrogenase (NADP+)
* Enzymes > 2. Transferases > 2.7  Transferring phosphorus-containing groups > 2.7.7  Nucleotidyltransferases > 2.7.7.40  D-ribitol-5-phosphate cytidylyltransferase

Cross-references
* COG: COG1028 COG1211
* GO: 0047349

References
* Zolli M et al. Reduction precedes cytidylyl transfer without substrate channeling in distinct active sites of the bifunctional CDP-ribitol synthase from Haemophilus influenzae. Biochemistry 40:5041-8 (2001) doi:10.1021/bi002745n
